MNXR195467: Hydrogenase (menaquinone8: 2 protons) (periplasm)

Reaction: 2 PMF [side 1] + H2 [side 1] + menaquinone-8 [side 1] = 2 PMF [side 2] + menaquinol-8 [side 1]
Mass and charge balanced. Transport between compartments.
Compounds:
- PMF (MNXM01; mnx:PMF), H, charge 1, SMILES [H+]
- H2 (MNXM1108018; chebi:18276), H2, charge 0, SMILES [H][H]
- menaquinone-8 (MNXM1370054; chebi:44027), C51H72O2, charge 0, SMILES CC(C)=CCC/C(C)=C/CC/C(C)=C/CC/C(C)=C/CC/C(C)=C/CC/C(C)=C/CC/C(C)=C/CC/C(C)=C/CC1=C(C)C(=O)C2=C(C=CC=C2)C1=O
- menaquinol-8 (MNXM1368770; chebi:61684), C51H74O2, charge 0, SMILES CC(C)=CCC/C(C)=C/CC/C(C)=C/CC/C(C)=C/CC/C(C)=C/CC/C(C)=C/CC/C(C)=C/CC/C(C)=C/CC1=C(C)C(O)=C2C=CC=CC2=C1O
EC numbers: 1.18.99.1 (Transferred entry: 1.12.7.2)

The same reaction in each source database:
- ModelSEED rxn08735 (Hydrogenase (menaquinone8: 2 protons) (periplasm); HYD2pp; Hydrogenase (menaquinone8: 2 protons)): 2 H+ [inside] + H2 [inside] + Menaquinone 8 [inside] = 2 H+ [outside] + Menaquinol 8 [inside]
- ModelSEED rxn10119 (Hydrogenase (menaquinone8: 2 protons); HYD2): 2 H+ [inside] + H2 [inside] + Menaquinone 8 [inside] = 2 H+ [outside] + Menaquinol 8 [inside]
- VMH HYD2: 2 h [cytosol] + Menaquinone 8 [cytosol] + Hydrogen [cytosol] => 2 h [extracellular] + Menaquinol 8 [cytosol]
- VMH HYD2pp: 2 h [cytosol] + Menaquinone 8 [cytosol] + Hydrogen [cytosol] => 2 h [periplasm] + Menaquinol 8 [cytosol]
